Possible Homo sapiens genes, matched automatically to the figure's text: HIF1A, EGLN1, EGLN3, EPAS1, HIF3A, VHL, ARNT2, ARNT, EGLN2

Caption: (A) The PHD2:HIF pathway. (Left) Under normoxic conditions, PHD2 constitutively prolyl hydroxylates HIF-α, targeting it for degradation in a VHL-dependent manner. (Right) Under hypoxic conditions, the hydroxylation is arrested, allowing HIF-α stabilization, dimerization with HIF-β, and binding to hypoxia response elements (HREs) that control target genes. (B) The three PHDs. The prolyl hydroxylase (PH) domain resides at the C-terminal end of each paralog. PHD2 is distinctive in harboring a MYND zinc finger (ZF) at its N terminus. The amino acid sequence of this zinc finger (residues 21–58) is shown. Underlines denote predicted zinc chelating residues. The positions of PHD2 Asp4 and Cys127 are indicated by a red star and a black circle, respectively.
Paper: Human high-altitude adaptation: forward genetics meets the HIF pathway. Abigail W. Bigham, et al. Genes Dev. 2014 Oct 15;28(20):2189-2204. PMC4201282, F2
Pathway figure: The PHD2:HIF pathway
